MNXR105079: Ureidoglycine aminohydrolase

Reaction: NH4(+) (MNXM729302) + (S)-ureidoglycolate (MNXM733673) = Ureidoglycine (MNXM729986) + H2O (WATER)
Not balanced or not checked.
Compounds:
- NH4(+) (MNXM729302; chebi:28938), H4N, charge 1, SMILES [H][N+]([H])([H])[H]
- (S)-ureidoglycolate (MNXM733673; chebi:57296), C3H5N2O4, charge -1, SMILES NC(=O)N[C@@H](O)C(=O)[O-]
- Ureidoglycine (MNXM729986; biggM:udg)
- H2O (WATER; mnx:WATER), H2O, charge 0, SMILES [H]O[H]
EC numbers: 3.5.3.9 (allantoate deiminase)

The same reaction in each source database:
- BiGG UGAH (Ureidoglycine aminohydrolase): Ammonium + (-)-Ureidoglycolate = H2O H2O + H+ + Ureidoglycine
